EC 6.3.2.6, phosphoribosylaminoimidazolesuccinocarboxamide synthase (SABIO-RK enzyme)
Other names: 5-amino-1-(5-phospho-D-ribosyl)imidazole-4-carboxylate:L-aspartate ligase (ADP-forming); phosphoribosylaminoimidazole-succinocarboxamide synthetase; PurC; SAICAR synthetase; 4-(N-succinocarboxamide)-5-aminoimidazole synthetase; 4-[(N-succinylamino)carbonyl]-5-aminoimidazole ribonucleotide synthetase; SAICARs; phosphoribosylaminoimidazolesuccinocarboxamide synthetase; 5-aminoimidazole-4-N-succinocarboxamide ribonucleotide synthetase
Class: Ligases > Forming carbon-nitrogen bonds > Acid--amino-acid ligases (peptide synthases)

Reactions measured:
- ATP + L-Aspartate + 1-(5-Phospho-D-ribosyl)-5-amino-4-imidazolecarboxylate <-> ADP + Phosphate + 1-(5'-Phosphoribosyl)-5-amino-4-(N-succinocarboxamide)-imidazole